Eganelisib (USAN)
KEGG drug D11896

Properties
  Formula: C30H24N8O2
  Exact mass: 528.2022
  Mol weight: 528.56

Efficacy
  Antineoplastic, Phosphatidylinositol 3-kinase inhibitor

Targets
  PIK3CG

Pathways of the targets
  PI3K-Akt signaling pathway (hsa04151)

Class
  Antineoplastic
  DG03139  PI3K inhibitor

Classification
  Drug groups > Antineoplastic > DG03139  PI3K inhibitor
  Target-based classification of drugs > Enzymes > Transferases (EC2) > Phosphotransferase > PIK3CG

Cross-references
  CAS: 1693758-51-8
  PubChem: 497620309
  PDB-CCD: V7Y[PDBj]
